Integrin alpha-IIb (ITGA2B, UniProt P08514)

Organism: Homo sapiens

Function:
Integrin alpha-IIb/beta-3 is a receptor for fibronectin, fibrinogen, plasminogen, prothrombin, thrombospondin and vitronectin. It recognizes the sequence R-G-D in a wide array of ligands. It recognizes the sequence H-H-L-G-G-G-A-K-Q-A-G-D-V in fibrinogen gamma chain. Following activation integrin alpha- IIb/beta-3 brings about platelet/platelet interaction through binding of soluble fibrinogen. This step leads to rapid platelet aggregation which physically plugs ruptured endothelial cell surface